Med19 (MGI:MGI:1914234)
GO-CAM causal activity model. Organism: Mus musculus.

Other statements:
- Med19 (part of mediator complex) [direct assay: PMID 14638676]